MNXR129377: N-acetylglucosamine-6-sulfatase

Reaction: 2 H(+) + N-acetyl-beta-D-glucosamine + sulfate = N-acetyl-beta-D-glucosamine 6-sulfate + H2O
Mass and charge balanced.
Compounds:
- H(+) (MNXM1; mnx:PROTON), H, charge 1, SMILES [H+]
- N-acetyl-beta-D-glucosamine (MNXM2138; chebi:28009), C8H15NO6, charge 0, SMILES CC(=O)N[C@@H]1[C@@H](O)[C@H](O)[C@@H](CO)O[C@H]1O
- sulfate (MNXM58; chebi:16189), O4S, charge -2, SMILES O=S(=O)([O-])[O-]
- N-acetyl-beta-D-glucosamine 6-sulfate (MNXM738999; chebi:28132), C8H15NO9S, charge 0, SMILES CC(=O)N[C@@H]1[C@@H](O)[C@H](O)[C@@H](COS(=O)(=O)O)O[C@H]1O
- H2O (WATER; mnx:WATER), H2O, charge 0, SMILES [H]O[H]
EC numbers: 3.1.6.14 (N-acetylglucosamine-6-sulfatase)

The same reaction in each source database:
- SABIO-RK 10033: H2O + N-Acetylglucosamine 6-sulfate = Sulfate + N-Acetylglucosamine
